MNXR145294: isoleucine--tRNA ligase

Reaction: diphosphate (MNXM11) + AMP (MNXM728294) + L-Isoleucyl-tRNA(Ile) (MNXM741225) = ATP (MNXM3) + L-isoleucine (MNXM728337) + a tRNAIle (MNXM90879)
Not balanced or not checked.
Compounds:
- diphosphate (MNXM11; chebi:33019), HO7P2, charge -3, SMILES [H]OP(=O)([O-])OP(=O)([O-])[O-]
- AMP (MNXM728294; chebi:456215), C10H12N5O7P, charge -2, SMILES NC1=NC=NC2=C1N=CN2[C@@H]1O[C@H](COP(=O)([O-])[O-])[C@@H](O)[C@H]1O
- L-Isoleucyl-tRNA(Ile) (MNXM741225; sabiorkM:3853), C26H40N6O17P2*2, charge 0, SMILES [*]C1OC(CO)C(OP(=O)(O)OCC2OC([*])C(O)C2OP(=O)(O)OCC2OC(N3C=NC4=C(N)N=CN=C43)C(OC(=O)C(N)C(C)CC)C2O)C1O
- ATP (MNXM3; chebi:30616), C10H12N5O13P3, charge -4, SMILES NC1=NC=NC2=C1N=CN2[C@@H]1O[C@H](COP(=O)([O-])OP(=O)([O-])OP(=O)([O-])[O-])[C@@H](O)[C@H]1O
- L-isoleucine (MNXM728337; chebi:58045), C6H13NO2, charge 0, SMILES CC[C@H](C)[C@H]([NH3+])C(=O)[O-]
- a tRNAIle (MNXM90879; metacycM:ILE-tRNAs), C28H34N11O21P3*, charge -3, SMILES [*]OP(=O)([O-])OC[C@H]1O[C@@H](N2C=CC(N)=NC2=O)[C@H](O)[C@@H]1OP(=O)([O-])OC[C@H]1O[C@@H](N2C=CC(N)=NC2=O)[C@H](O)[C@@H]1OP(=O)([O-])OC[C@H]1O[C@@H](N2C=NC3=C(N)N=CN=C32)[C@H](O)[C@@H]1O
EC numbers: 6.1.1.5 (isoleucine--tRNA ligase)

The same reaction in each source database:
- SABIO-RK 413: ATP + L-Isoleucine + tRNA(Ile) = Diphosphate + AMP + L-Isoleucyl-tRNA(Ile)
